# RA (made or released through ALDH1A1+ALDH1A1)
Organism: Homo sapiens

Receptors in cell-cell communication lists:
RARA+CRABP2: listed by CellChatDB v2; RA signalling; non-protein signaling
RARA+RXRA+CRABP2: listed by CellChatDB v2; RA signalling; non-protein signaling
RARB+CRABP2: listed by CellChatDB v2; RA signalling; non-protein signaling
RARB+RXRB+CRABP2: listed by CellChatDB v2; RA signalling; non-protein signaling
RARG+CRABP2: listed by CellChatDB v2; RA signalling; non-protein signaling
RARG+RXRG+CRABP2: listed by CellChatDB v2; RA signalling; non-protein signaling
RORB (Nuclear receptor ROR-beta): listed by CellChatDB v2; RA signalling; non-protein signaling
RXRA+CRABP2: listed by CellChatDB v2; RA signalling; non-protein signaling
RXRB+CRABP2: listed by CellChatDB v2; RA signalling; non-protein signaling
RXRG+CRABP2: listed by CellChatDB v2; RA signalling; non-protein signaling